Caption: Effect of A. phagocytophilum infection on apoptosis pathways in ticks. Tissue-specific differences in response to infection are evident. In tick midguts, A. phagocytophilum inhibits apoptosis through up-regulation of the JAK/STAT pathway. In tick salivary glands, down-regulation of porin results in the inhibition of the cytochrome c release, inhibiting the mitochondrially-induced intrinsic apoptosis pathway. This effect is balanced in part by the induction of the extrinsic apoptosis pathway through the inhibition of fatty acid synthase (FAS) proteins. Up-regulated in green, down-regulated in red. CASP: caspase; HK: hexokinase.
Paper: Anaplasma phagocytophilum Manipulates Host Cell Apoptosis by Different Mechanisms to Establish Infection. Pilar Alberdi, et al. Vet Sci. 2016 Sep;3(3):15. PMC5606577, F2
Pathway figure: Effect of A
